Selenium
Sus scrofa, Comparative Toxicogenomics Database, MeSH D012643

Selenium analog results in increased activity of protein:
- GPX1, TXNRD1 (PMID 37442268)

Selenium results in increased activity of protein:
- TXNRD1 (PMID 17055214)

Selenium results in increased expression of mRNA:
- TXNRD1 (PMID 16908641)

Interactions in context:
- Selenium analog inhibits the reaction [deoxynivalenol results in increased expression of ATF4 protein] (PMID 37442268)
- Selenium inhibits the reaction [Cadmium results in increased expression of BAX protein] (PMID 19135140)
- Selenium inhibits the reaction [Cadmium results in decreased expression of BCL2 protein] (PMID 19135140)
- Selenium inhibits the reaction [Cadmium Chloride results in increased activity of CASP3 protein] (PMID 17383151)
- Selenium inhibits the reaction [Cadmium results in increased activity of CASP3 protein] (PMID 19135140)
- Selenium inhibits the reaction [Cadmium results in increased activity of CASP9 protein] (PMID 19135140)
- Selenium analog inhibits the reaction [deoxynivalenol results in decreased expression of CLDN1 protein] (PMID 37442268)
- Selenium analog inhibits the reaction [deoxynivalenol results in increased expression of CXCL8 protein] (PMID 37442268)
- Selenium analog inhibits the reaction [deoxynivalenol results in increased expression of DDIT3 protein] (PMID 37442268)
- Selenium analog inhibits the reaction [deoxynivalenol results in increased phosphorylation of EIF2A protein] (PMID 37442268)
- Selenium analog inhibits the reaction [deoxynivalenol results in increased phosphorylation of EIF2AK3 protein] (PMID 37442268)
- Selenium inhibits the reaction [Paraquat results in decreased activity of GAPDH protein] (PMID 17055214)
- Selenium analog inhibits the reaction [deoxynivalenol results in increased expression of HSPA5 protein] (PMID 37442268)
- Selenium analog inhibits the reaction [deoxynivalenol results in decreased expression of IL10 protein] (PMID 37442268)
- Selenium analog inhibits the reaction [deoxynivalenol results in increased expression of IL6 protein] (PMID 37442268)
- Selenium analog inhibits the reaction [deoxynivalenol results in increased expression of ITPR1 protein] (PMID 37442268)
- Selenium inhibits the reaction [Cadmium Chloride results in increased phosphorylation of MAPK8 protein] (PMID 17383151)
- Selenium inhibits the reaction [Cadmium Chloride results in increased phosphorylation of MAPK9 protein] (PMID 17383151)
- Selenium analog inhibits the reaction [deoxynivalenol results in decreased expression of OCLN protein] (PMID 37442268)
- Selenium analog inhibits the reaction [deoxynivalenol results in increased activity of SOD1 protein] (PMID 37442268)
- Selenium analog inhibits the reaction [deoxynivalenol results in decreased expression of TGFB1 protein] (PMID 37442268)
- Selenium analog inhibits the reaction [deoxynivalenol results in decreased expression of TJP1 protein] (PMID 37442268)
- Selenium inhibits the reaction [Paraquat results in decreased activity of TXNRD1 protein] (PMID 17055214)

Effects on cell and tissue processes:
- Selenium analog inhibits the reaction [deoxynivalenol results in decreased establishment of skin barrier], in Intestines, Jejunum, Enterocytes, Cell Line (PMID 37442268)
- [Industrial Waste results in decreased inorganic ion homeostasis] which results in increased abundance of Selenium, in Spleen (PMID 23344983)
- [Industrial Waste results in decreased inorganic ion homeostasis] which results in increased abundance of Selenium, in Liver (PMID 23344983)
- Selenium analog inhibits the reaction [deoxynivalenol results in increased positive regulation of apoptotic process], in Intestines, Jejunum, Enterocytes, Cell Line (PMID 37442268)
- Selenium analog inhibits the reaction [deoxynivalenol results in increased positive regulation of cytosolic calcium ion concentration], in Intestines, Jejunum, Enterocytes, Cell Line (PMID 37442268)
- Selenium analog inhibits the reaction [deoxynivalenol results in increased positive regulation of lipid catabolic process], in Intestines, Jejunum, Enterocytes, Cell Line (PMID 37442268)
- Selenium analog inhibits the reaction [deoxynivalenol results in increased positive regulation of reactive oxygen species biosynthetic process], in Intestines, Jejunum, Enterocytes, Cell Line (PMID 37442268)
